SBML model, repository ICB-DCM/solverstudy: middleton1

Organism: Arabidopsis thaliana

Compartments: default (size 1) GO:0005623

Species
- GA4: symbol s1; initial 0.01; CHEBI:32902
- ga20ox_source: symbol s11; initial 0; fixed
- gid_source: symbol s15; initial 0; fixed
- DELLA: symbol s16; initial 0.01; UniProt Q9LQT8 GAI
- GID: symbol s2; initial 0.01; UniProt Q9MAA7 GID1A
- DELLA_U: symbol s22; initial 0.01; UniProt Q9LQT8 GAI
- GA12: symbol s23; initial 0.01; CHEBI:30088
- GA15: symbol s24; initial 0.01; CHEBI:29590
- GA24: symbol s25; initial 0.01; CHEBI:32906
- GA9: symbol s26; initial 0.01; CHEBI:29605
- GA20ox: symbol s27; initial 0.01; KEGG ath:AT4G25420
- GA3ox: symbol s28; initial 0.01; KEGG ath:AT4G21690
- GA9-GA3ox: symbol s29; initial 0.01; KEGG ath:AT4G21690; CHEBI:29605
- GA12_source: symbol s3; initial 0; fixed
- GA24-GA20ox: symbol s30; initial 0.01; KEGG ath:AT4G25420; CHEBI:32906
- GA15-GA20ox: symbol s31; initial 0.01; KEGG ath:AT4G25420; CHEBI:29590
- GA12-GA20ox: symbol s32; initial 0.01; KEGG ath:AT4G25420; CHEBI:30088
- GID_source: symbol s33; initial 0; fixed
- della_source: symbol s34; initial 0; fixed
- ga3ox_source: symbol s35; initial 0; fixed
- GA4-GID-DELLA2: symbol s36; initial 0.01; UniProt Q9LQT8 GAI; UniProt Q9MAA7 GID1A; CHEBI:32902
- ga20ox: symbol s39; initial 0.01; KEGG ath:AT4G25420
- della: symbol s40; initial 0.01; UniProt Q9LQT8 GAI
- ga3ox: symbol s41; initial 0.01; KEGG ath:AT4G21690
- gid: symbol s42; initial 0.01; UniProt Q9MAA7 GID1A
- GA4-GID-DELLA1: symbol s45; initial 0.01; UniProt Q9MAA7 GID1A; UniProt Q9LQT8 GAI; CHEBI:32902
- GA3ox_source: symbol s5; initial 0; fixed
- GA20ox_source: symbol s6; initial 0; fixed
- GA4-GID-closed: symbol s62; initial 0.01; UniProt Q9MAA7 GID1A; CHEBI:32902
- GA4-GID: symbol s65; initial 0.01; UniProt Q9MAA7 GID1A; CHEBI:32902
- GA4_source: symbol s66; initial 0; fixed
- sa5_degraded: symbol s67; initial 0; fixed
- sa6_degraded: symbol s68; initial 0; fixed
- sa7_degraded: symbol s69; initial 0; fixed
- DELLA_source: symbol s7; initial 0; fixed
- sa8_degraded: symbol s70; initial 0; fixed
- sa1_degraded: symbol s71; initial 0; fixed

Reactions
1. GA4-GID association: GID + GA4 => GA4-GID
   modifiers: GID, GA4
   rate = la * s1 * s2
   with la = 1.35 substance
2. GA15-GA20ox association: GA20ox + GA15 => GA15-GA20ox
   modifiers: GA20ox, GA15
   rate = ka15 * s24 * s27
   with ka15 = 2073.22 substance
3. GA15.GA20ox dissociation: GA15-GA20ox => GA20ox + GA15
   modifier: GA15-GA20ox
   rate = kd15 * s31
   with kd15 = 0.00882784 substance
4. GA24 production: GA15-GA20ox => GA24 + GA20ox
   modifier: GA15-GA20ox
   rate = km15 * s31
   with km15 = 763.777 substance
5. GA24-GA20ox association: GA20ox + GA24 => GA24-GA20ox
   modifiers: GA20ox, GA24
   rate = ka24 * s25 * s27
   with ka24 = 3099.19 substance
6. GA24.GA20ox dissociation: GA24-GA20ox => GA20ox + GA24
   modifier: GA24-GA20ox
   rate = kd24 * s30
   with kd24 = 0.0158849 substance
7. GA9 production: GA24-GA20ox => GA9 + GA20ox
   modifier: GA24-GA20ox
   rate = km24 * s30
   with km24 = 2.58846 substance
8. GA9-GA3ox association: GA3ox + GA9 => GA9-GA3ox
   modifiers: GA3ox, GA9
   rate = ka9 * s26 * s28
   with ka9 = 2073.22 substance
9. GA9.GA3ox dissociation: GA9-GA3ox => GA3ox + GA9
   modifier: GA9-GA3ox
   rate = kd9 * s29
   with kd9 = 0.00882784 substance
10. GA4 production: GA9-GA3ox => GA4 + GA3ox
   modifier: GA9-GA3ox
   rate = km9 * s29
   with km9 = 763.777 substance
11. GA4.GID lid closing: GA4-GID => GA4-GID-closed
   modifier: GA4-GID
   rate = q * s65
   with q = 0.0251189 substance
12. GA4.GID dissociation: GA4-GID => GID + GA4
   modifier: GA4-GID
   rate = ld * s65
   with ld = 2.84315 substance
13. GA4.GID-Closed lid opening: GA4-GID-closed => GA4-GID
   modifier: GA4-GID-closed
   rate = p * s62
   with p = 0.0776247 substance
14. della translation: DELLA_source => DELLA
   modifiers: della (raises the rate)
   rate = deltaDELLA * s40
   with deltaDELLA = 0.000527749 substance
15. ga20ox translation: GA20ox_source => GA20ox
   modifiers: ga20ox (raises the rate)
   rate = deltaGA20ox * s39
   with deltaGA20ox = 0.19299 substance
16. ga3ox translation: GA3ox_source => GA3ox
   modifiers: ga3ox (raises the rate)
   rate = deltaGA3ox * s41
   with deltaGA3ox = 0.019299 substance
17. gid translation: GID_source => GID
   modifiers: gid (raises the rate)
   rate = deltaGID * s42
   with deltaGID (deltaGA3ox) = 19.299 substance
18. ga20ox transcription (activated by DELLA): ga20ox_source => ga20ox
   modifiers: DELLA (raises the rate)
   rate = muGA20ox * s16 / (s16 + thetaGA20ox)
   with thetaGA20ox = 0.6383 substance
19. gid transcription (activated by DELLA): gid_source => gid
   modifiers: DELLA (raises the rate)
   rate = muGID * s16 / (s16 + thetaGID)
   with thetaGID = 0.00055995 substance
20. della transcription (repressed by DELLA): della_source => della
   modifiers: DELLA (lowers the rate)
   rate = muDELLA * thetaDELLA / (s16 + thetaDELLA)
   with thetaDELLA = 0.01 substance
21. GA4.GID-DELLA1 association: DELLA + GA4-GID-closed => GA4-GID-DELLA1
   modifiers: DELLA, GA4-GID-closed
   rate = ua1 * s62 * s16
   with ua1 = 10 substance
22. ga3ox transcription (activated by DELLA): ga3ox_source => ga3ox
   modifiers: DELLA (raises the rate)
   rate = muGA3ox * s16 / (s16 + thetaGA3ox)
   with thetaGA3ox = 0.0082 substance
23. della decay: della => della_source
   modifier: della
   rate = muDELLA * s40
24. gid decay: gid => gid_source
   modifier: gid
   rate = muGID * s42
25. ga20ox decay: ga20ox => ga20ox_source
   modifier: ga20ox
   rate = muGA20ox * s39
26. ga3ox decay: ga3ox => ga3ox_source
   modifier: ga3ox
   rate = muGA3ox * s41
27. GA20ox decay: GA20ox => GA20ox_source
   modifier: GA20ox
   rate = gammaGA20ox * s27
   with gammaGA20ox = 3.514 substance
28. GID decay: GID => GID_source
   modifier: GID
   rate = gammaGID * s2
   with gammaGID = 3.514 substance
29. GA3ox decay: GA3ox => GA3ox_source
   modifier: GA3ox
   rate = gammaGA3ox * s28
   with gammaGA3ox = 3.514 substance
30. GA4.GID-DELLA2 association: DELLA + GA4-GID-closed => GA4-GID-DELLA2
   modifiers: DELLA, GA4-GID-closed
   rate = ua2 * s62 * s16
   with ua2 = 316.228 substance
31. GA4.GID.DELLA1 dissociation: GA4-GID-DELLA1 => DELLA + GA4-GID-closed
   modifier: GA4-GID-DELLA1
   rate = ud1 * s45
   with ud1 = 0.133045 substance
32. GA4.GID.DELLA2 dissociation: GA4-GID-DELLA2 => DELLA + GA4-GID-closed
   modifier: GA4-GID-DELLA2
   rate = ud2 * s36
   with ud2 = 2.8184 substance
33. GA4 supply: GA4_source => GA4
   rate = Pmem * A1 * omegaGA4
   with A1 = 0.0307 substance
34. degradation of GA12: GA12 => sa5_degraded
   modifier: GA12
   rate = muGA * s23
35. degradation of GA15: GA15 => sa6_degraded
   modifier: GA15
   rate = muGA * s24
36. degradation of GA24: GA24 => sa7_degraded
   modifier: GA24
   rate = muGA * s25
37. degradation of GA9: GA9 => sa8_degraded
   modifier: GA9
   rate = muGA * s26
38. degradation of GA4: GA4 => sa1_degraded
   modifier: GA4
   rate = (muGA + Pmem * B1) * s1
   with B1 = 0.00039795 substance
39. DELLA ubiquitination: GA4-GID-DELLA1 => DELLA_U + GA4-GID-closed
   modifier: GA4-GID-DELLA1
   rate = um * s45
   with um = 6.92209 substance
40. GA12 supply: GA12_source => GA12
   rate = omegaGA12
41. GA12-GA20ox association: GA20ox + GA12 => GA12-GA20ox
   modifiers: GA20ox, GA12
   rate = ka12 * s23 * s27
   with ka12 = 2904.12 substance
42. GA12.GA20ox dissociation: GA12-GA20ox => GA20ox + GA12
   modifier: GA12-GA20ox
   rate = kd12 * s32
   with kd12 = 2.67299 substance
43. GA15 production: GA12-GA20ox => GA15 + GA20ox
   modifier: GA12-GA20ox
   rate = km12 * s32
   with km12 = 198.804 substance

Rules and equations
- omegaGA12 = R * omegaGA12ga13

Parameters
Pmem = 2.66664 substance; R = 1 substance; appliedGA4 = 2 substance; muDELLA = 0.0707946 substance; muGA = 0.290804 substance; muGA20ox = 0.0477708 substance; muGA3ox = 0.1026 substance; muGID = 0.0457088 substance; omegaGA12ga13 = 0.0066028 substance; omegaGA4 = 0 substance; tGA4off = 620 substance; tGA4on = 500 substance

Events
- AddGA4: when time > tGA4on, set omegaGA4 = appliedGA4
- RemoveGA4: when time > tGA4off, set omegaGA4 = 0